Pathway: GDP-L-fucose biosynthesis via de novo pathway
Organism: Sinorhizobium fredii (strain HH103)

Class: Nucleotide-sugar biosynthesis

Sub-pathway: GDP-L-fucose from GDP-alpha-D-mannose
Step 1 of 2: GDP-mannose 4,6-dehydratase, gene gmd (SFHH103_04266), UniProt O85713, EC 4.2.1.47
  GDP-alpha-D-mannose = GDP-4-dehydro-alpha-D-rhamnose + H2O [RHEA:23820]
  Cofactors: NADP(+)
  Function: Catalyzes the conversion of GDP-D-mannose to GDP-4-dehydro-6-deoxy-D-mannose.
